Oas2 (MGI:MGI:2180852)
GO-CAM causal activity model. Organism: Mus musculus.

Annotated activities:
- Oas2 has 2'-5'-oligoadenylate synthetase activity [direct assay: PMID 12396720]
- Oas2 has double-stranded RNA binding [direct assay: PMID 12396720]
- Oas2 acts causally upstream of or within response to bacterium [expression pattern: PMID 23012479]
- Oas2 acts causally upstream of or within RNA catabolic process [direct assay: PMID 15865429]